EC 4.2.3.55: (S)-beta-bisabolene synthase (BRENDA)
Reaction: (2E,6E)-farnesyl diphosphate = (S)-beta-bisabolene + diphosphate
Class: Lyases > Carbon-oxygen lyases > Acting on phosphates
Synonyms: Os08g07100, TPS11, TPS6
MetaCyc pathways: bisabolene biosynthesis (engineered); santalene biosynthesis II; zealexin biosynthesis

Protein in Zea mays: TPS11 (Q1EG72), TPS6 (Q5GJ60) (TPS11 (Q1EG72): L. variety B73; TPS6 (Q5GJ60): L. variety B73) [Köllner 2008]
Reaction and mechanism in Zea mays: (2E,6E)-farnesyl diphosphate = (S)-beta-bisabolene + diphosphate ((S)-beta-bisabolene is a stable intermediate. (S)-beta-Macrocarpene formation requires a protonation of the intermediate) [Köllner 2008]; (2E,6E)-farnesyl diphosphate = (S)-beta-bisabolene + diphosphate (The synthesis of (S)-beta-macrocarpene from (2E,6E)-farnesyl diphosphate proceeds in two steps. The first step is the cyclization to (S)-beta-bisabolene. The second steps is the isomerization to (S)-beta-macrocarpene (c.f. EC 5.5.1.a, (S)-beta-macrocarpene synthase). The enzyme requires Mg2+ or Mn2+ for activity.) [Köllner 2008]
Natural substrates and products in Zea mays: (2E,6E)-farnesyl diphosphate -> (S)-beta-bisabolene + diphosphate (the enzyme may be involved in plant defense) [Köllner 2008]; (2E,6E)-farnesyl diphosphate -> (S)-beta-bisabolene + diphosphate (the enzyme may be involved in plant defense; product: i.e. ((4S)-1-methyl-4-(5-methyl-1-methylidenehex-4-en-1-yl)cyclohexene) [Köllner 2008]
Substrates and products in Zea mays: (2E,6E)-farnesyl diphosphate -> (S)-beta-bisabolene + diphosphate (product: The synthesis of (S)-beta-macrocarpene from (2E,6E)-farnesyl diphosphate proceeds in two steps. The first step is the cyclization to (S)-beta-bisabolene. The second step is the isomerization to (S)-beta-macrocarpene ((S)-beta-macrocarpene synthase). Product is identified by GC-MS) [Köllner 2008]; (2Z,6E)-farnesyl diphosphate -> (S)-beta-bisabolene + diphosphate (product: The synthesis of (S)-beta-macrocarpene from (2E,6E)-farnesyl diphosphate proceeds in two steps. The first step is the cyclization to (S)-beta-bisabolene. The second step is the isomerization to (S)-beta-macrocarpene ((S)-beta-macrocarpene synthase). Product is identified by GC-MS) [Köllner 2008]; no activity with geranylgeranyl diphosphate. TPS6 accepts the monoterpene precursor geranyl diphosphate but the monoterpene products are produced at a lower velocity [Köllner 2008]
Metals and ions in Zea mays: Mg2+ (TPS6 requires a divalent metal ion, with Mg2+ and Mn2+ being effective, optimum activity with 5 mM Mg2+ and 5 mM Mn2+. Although the Km for Mn2+ is significantly lower than for Mg2+, the enzyme is more likely to operate with a Mg2+ cofactor in planta, because the concentration of Mg2+ in plant cells is about 2 orders of magnitudes higher than Mn2+. In the presence of Mn2+, the product spectrum of TPS6 is shifted toward an increased production of (S)-beta bisabolene and a decreased production of (S)-beta-macrocarpene. KM-value for Mg2+ measured with 0.01 mM farnesyl diphosphate: 0.131 mM) [Köllner 2008]; Mn2+ (TPS6 requires a divalent metal ion, with Mg2+ and Mn2+ being effective, optimum activity with 5 mM Mg2+ and 5 mM Mn2+. Although the Km for Mn2+ is significantly lower than for Mg2+, the enzyme is more likely to operate with a Mg2+ cofactor in planta, because the concentration of Mg2+ in plant cells is about 2 orders of magnitudes higher than Mn2+. In the presence of Mn2+, the product spectrum of TPS6 is shifted toward an increased production of (S)-beta bisabolene and a decreased production of (S)-beta-macrocarpene. KM-value for Mn2+ measured with 0.01 mM farnesyl diphosphate: 0.0234 mM) [Köllner 2008]
KM in Zea mays: 0.0021 mM for (2E,6E)-farnesyl diphosphate (30°C) [Köllner 2008]
Function in Zea mays: physiological function (the enzyme may be involved in plant defense) [Köllner 2008]
Localisation in Zea mays: cytoplasm [Köllner 2008]
Source tissue in Zea mays: root (the enzyme is predominantly active in the roots) [Köllner 2008]
Variants in Zea mays: D526N (mutation inactivates the enzyme completely) [Köllner 2008]; Y522F (mutation reduces the production of (S)-beta-macrocarpene to trace amounts, the enzyme forms (S)-beta-bisabolene almost exclusively, the overall activity of the mutated enzyme is dramatically reduced) [Köllner 2008]
pH optimum in Zea mays: 7 (in presence of 5 mM Mg2+) [Köllner 2008]
pH range in Zea mays: 6.2-8.6 (half-maximal activity at pH 6.2 and at pH 8.6, in presence of 5 mM Mg2+. Within a pH range from 5.0 to 8.0, the major product is (S)-beta-macrocarpene, but higher pH values favor the formation of (S)-beta-bisabolene) [Köllner 2008]
Temperature optimum in Zea mays: 30 °C (assay at) [Köllner 2008]
Cloning in Zea mays: overexpression in Escherichia coli [Köllner 2008]
Purification in Zea mays: partial [Köllner 2008]
Names used in Zea mays: TPS11 [Köllner 2008]; TPS6 [Köllner 2008]

Protein in Santalum album: A0A0A0RDZ8 [Srivastava 2015]
Natural substrates and products in Santalum album: (2E,6E)-farnesyl diphosphate -> (S)-beta-bisabolene + diphosphate [Srivastava 2015]
Substrates and products in Santalum album: product identification by GC-MS analysis [Srivastava 2015]
KM in Santalum album: steady-state kinetics [Srivastava 2015]; 0.0126 mM for (2E,6E)-farnesyl diphosphate (pH 7.4, 30°C, recombinant His6-tagged enzyme) [Srivastava 2015]
kcat in Santalum album: 0.00067 s-1 for (2E,6E)-farnesyl diphosphate (pH 7.4, 30°C, recombinant His6-tagged enzyme) [Srivastava 2015]
kcat/KM in Santalum album: 0.053 mM-1 s-1 for (2E,6E)-farnesyl diphosphate (pH 7.4, 30°C, recombinant His6-tagged enzyme) [Srivastava 2015]
Localisation in Santalum album: cytoplasm (enzyme SaBS lacks an N-terminal organelle targeting sequence, suggesting that the enzyme is directed to the cytoplasm) [Srivastava 2015]
Subunits in Santalum album: x * 65900, about, sequence calculation [Srivastava 2015]
pH optimum in Santalum album: 7.4 (assay at) [Srivastava 2015]
Temperature optimum in Santalum album: 30 °C (assay at) [Srivastava 2015]
pI in Santalum album: 5.48 (sequence calculation) [Srivastava 2015]
Cloning in Santalum album: cloning from wood shavings from the interface of heartwood and sapwood from mature sandalwood trees, DNA and amino acid sequence determination and analysis, sequence comparisons and phylogenetic analysis, semi-quantitative real-time enzyme expression analysis, and transcriptome screening, recombinant expression of N-terminally His6-tagged enzyme in Escherichia coli strain Rosetta 2 (DE3) [Srivastava 2015]
Purification in Santalum album: recombinant N-terminally His6-tagged enzyme from Escherichia coli strain Rosetta 2 (DE3) by nickel affinity chromatography to homogeneity [Srivastava 2015]
Names used in Santalum album: bisabolene synthase [Srivastava 2015]; SaBS [Srivastava 2015]

Protein in Oryza sativa: Q0J7R9 [Zhuang 2012]
Substrates and products in Oryza sativa: (2E,6E)-farnesyl diphosphate -> (S)-beta-bisabolene + diphosphate (product: products of Oryza sativa Os08g07100 gene product are 2.5% 7-epi-sesquithujene, 5.7% (E)-alpha-bergamotene, 5.7% sesquiabinene A, 11.9% (E)-beta-farnesene, 1.5% gamma-curcumene, 30.1% zingiberene, 12.3% beta-bisabolene, 19.1% beta-sesquiphellandrene, 11.2% (E)-gamma-bisabolene) [Zhuang 2012]
Variants in Oryza sativa: L405V (products are 1.9% 7-epi-sesquithujene, 8.1% (E)-alpha-bergamotene, 8.9% sesquiabinene A, 23.9% (E)-beta-farnesene, 0% gamma-curcumene, 9.7% zingiberene, 12.0% beta-bisabolene, 26.6% beta-sesquiphellandrene, 8.9% (E)-gamma-bisabolene) [Zhuang 2012]; L405V/Y373S (products are 1.2% 7-epi-sesquithujene, 23.6% (E)-alpha-bergamotene, 17.7% sesquiabinene A, 53.0% (E)-beta-farnesene, 0% gamma-curcumene, 0.6% zingiberene, 1.3% beta-bisabolene, 2.6% beta-sesquiphellandrene, 0% (E)-gamma-bisabolene) [Zhuang 2012]; Y373S (products are 7.6% 7-epi-sesquithujene, 24.8% (E)-alpha-bergamotene, 18.2% sesquiabinene A, 38.5% (E)-beta-farnesene, 0% gamma-curcumene, 4.7% zingiberene, 2.5% beta-bisabolene, 3.7% beta-sesquiphellandrene, 0% (E)-gamma-bisabolene) [Zhuang 2012]
Names used in Oryza sativa: Os08g07100 [Zhuang 2012]

References:
[Köllner 2008] Köllner, T.G.; Schnee, C.; Li, S.; Svatos, A.; Schneider, B.; Gershenzon, J.; Degenhardt, J. Protonation of a neutral (S)-beta-bisabolene intermediate is involved in (S)-beta-macrocarpene formation by the maize sesquiterpene synthases TPS6 and TPS11 (2008), J. Biol. Chem., 283, 20779-20788.
[Zhuang 2012] Zhuang, X.; Koellner, T.G.; Zhao, N.; Li, G.; Jiang, Y.; Zhu, L.; Ma, J.; Degenhardt, J.; Chen, F. Dynamic evolution of herbivore-induced sesquiterpene biosynthesis in Sorghum and related grass crops (2012), Plant J., 69, 70-80.
[Srivastava 2015] Srivastava, P.L.; Daramwar, P.P.; Krithika, R.; Pandreka, A.; Shankar, S.S.; Thulasiram, H.V. Functional characterization of novel sesquiterpene synthases from indian sandalwood, Santalum album (2015), Sci. Rep., 5, 10095 .